methylguanidine amidinohydrolase
KEGG reaction R01589

Equation
Methylguanidine + H2O <=> Methylamine + Urea

Compounds
  H2O (C00001, H2O)
  Urea (C00086, CH4N2O)
  Methylamine (C00218, CH5N)
  Methylguanidine (C02294, C2H7N3)

Substrate-product pairs
  Urea / Methylguanidine (RC00329)
  Methylamine / Methylguanidine (RC00558)

Enzymes
  methylguanidinase (EC 3.5.3.16)

Cross-references
  RHEA: 11767
